Curated chemical-gene interactions, Comparative Toxicogenomics Database
Organism: Xenopus laevis

Interactions in context:
- the compound binds to and results in increased activity of AR.L protein (PMID 33049310)
- the compound binds to and results in increased activity of ESR1.L protein (PMID 33049310)
- the compound binds to and results in increased activity of ESR2.L protein (PMID 33049310)
- the compound binds to and results in increased activity of THRA.L protein (PMID 33049310)

Compound: kaempferol (MeSH C006552)
